Organism: Mus musculus
Specific function: Small calcium binding protein that plays important roles in several biological processes such as Ca(2+) homeostasis, chondrocyte biology and cardiomyocyte regulation (PubMed:11909974, PubMed:16952982). In response to an increase in intracellular Ca(2+) levels, binds calcium which triggers conformational changes. These changes allow interactions with specific target proteins and modulate their activity. Regulates a network in cardiomyocytes controlling sarcoplasmic reticulum Ca(2+) cycling and mitochondrial function through interaction with the ryanodine receptors RYR1 and RYR2, sarcoplasmic reticulum Ca(2+)-ATPase/ATP2A2 and mitochondrial F1-ATPase (PubMed:17438143). Facilitates diastolic Ca(2+) dissociation and myofilament mechanics in order to improve relaxation during diastole (By similarity).
Domains: efhand (PF00036), S_100 (PF01023)

Associated metabolites
ryanodine

Gene Ontology
Biological process: negative regulation of transcription from RNA polymerase II promoter; positive regulation of voltage-gated calcium channel activity; positive regulation of sprouting angiogenesis; positive regulation of nitric-oxide synthase activity; regulation of heart contraction
Cellular component: M band; cytoplasm; nucleus; Z disc; A band; Golgi apparatus; sarcoplasmic reticulum; I band; nucleoplasm; cytosol; neuron projection
Molecular function: calcium ion binding; calcium-dependent protein binding; ATPase binding; protein homodimerization activity; S100 protein binding; identical protein binding

References
PMID 21183079, PMID 9920416, PMID 3276520, PMID 11909974, PMID 16952982, PMID 17438143

Protein: Protein S100-A1 (gene S100A1, UniProt P56565, HMDBP14185); also called S-100 protein alpha chain, S-100 protein subunit alpha, S100 calcium-binding protein A1